Pathway: malonyl-CoA biosynthesis
Organism: Synechocystis sp. (strain ATCC 27184 / PCC 6803 / Kazusa)

Class: Lipid metabolism

Sub-pathway: malonyl-CoA from acetyl-CoA
Step 1 of 1: Acetyl-coenzyme A carboxylase carboxyl transferase subunit alpha, gene accA (sll0728), UniProt P74638, EC 2.1.3.15
  N(6)-carboxybiotinyl-L-lysyl-[protein] + acetyl-CoA = N(6)-biotinyl-L-lysyl-[protein] + malonyl-CoA [RHEA:54728]
  Location: Cytoplasm
  Function: Component of the acetyl coenzyme A carboxylase (ACC) complex. First, biotin carboxylase catalyzes the carboxylation of biotin on its carrier protein (BCCP) and then the CO(2) group is transferred by the carboxyltransferase to acetyl-CoA to form malonyl-CoA.
  Evidence for the pathway: by sequence model
Step 1 of 1: Acetyl-coenzyme A carboxylase carboxyl transferase subunit beta, gene accD (sll0336), UniProt Q57417, EC 2.1.3.15
  N(6)-carboxybiotinyl-L-lysyl-[protein] + acetyl-CoA = N(6)-biotinyl-L-lysyl-[protein] + malonyl-CoA [RHEA:54728]
  Cofactors: Zn(2+)
  Location: Cytoplasm
  Evidence for the pathway: by sequence model
